Organism: Methylobacterium radiotolerans (strain ATCC 27329 / DSM 1819 / JCM 2831 / NBRC 15690 / NCIMB 10815 / 0-1)

Sub-pathway: CoA from (R)-pantothenate
Step 4 of 5: Phosphopantetheine adenylyltransferase, gene coaD (Mrad2831_2150), UniProt B1LVR4, EC 2.7.7.3
  (R)-4'-phosphopantetheine + ATP + H(+) = 3'-dephospho-CoA + diphosphate [RHEA:19801]
  Cofactors: Mg(2+)
  Location: Cytoplasm
  Evidence for the pathway: by sequence model

Pathway: coenzyme A biosynthesis (cofactor biosynthesis) in Methylobacterium radiotolerans (strain ATCC 27329 / DSM 1819 / JCM 2831 / NBRC 15690 / NCIMB 10815 / 0-1).
